MNXR164610: reaction in the MetaNetX namespace

Reaction: (4S)-limonene (MNXM1372148) + 2 a reduced ferredoxin [iron-sulfur] cluster (MNXM169) + 2 H(+) (MNXM1) + O2 (MNXM735438) = 2 an oxidized ferredoxin [iron-sulfur] cluster (MNXM178) + (4S)-perillyl alcohol (MNXM731537) + H2O (WATER)
Mass and charge balanced.
EC numbers: 1.14.15.M10

The same reaction in each source database:
- MetaCyc RXN-20137: (4S)-limonene + dioxygen + 2 a reduced ferredoxin [iron-sulfur] cluster + 2 H+ => (S)-perillyl alcohol + 2 an oxidized ferredoxin [iron-sulfur] cluster + H2O
